UBE2R2
Organism: Homo sapiens
Identifier: Q712K3
Protein name: Ubiquitin-conjugating enzyme E2 R2

Regulation collected from pathway and interaction resources:
- CSNK2A1 (Casein kinase II subunit alpha) activates UBE2R2 [HPRD, HPRD-phos, PhosphoNetworks, PhosphoPoint, PhosphoSite, SIGNOR, iPTMnet, phosphoELM; PMID 12037680, 18669648]
- CSNK2A2 (Casein kinase II subunit alpha') activates UBE2R2 [HPRD, HPRD-phos, PhosphoPoint, PhosphoSite, SIGNOR, iPTMnet, phosphoELM; PMID 12037680, 18669648]
- RPS27A+UBA1 complex activates UBE2R2 [SIGNOR; PMID 34199813]
- RPS27A+UBA6 complex activates UBE2R2 [SIGNOR; PMID 34199813]
- UBA1+UBA52 complex activates UBE2R2 [SIGNOR; PMID 34199813]
- UBA1+UBB complex activates UBE2R2 [SIGNOR; PMID 34199813]
- UBA1+UBC complex activates UBE2R2 [SIGNOR; PMID 34199813]
- UBA52+UBA6 complex activates UBE2R2 [SIGNOR; PMID 34199813]
- UBA6+UBB complex activates UBE2R2 [SIGNOR; PMID 34199813]
- UBA6+UBC complex activates UBE2R2 [SIGNOR; PMID 34199813]
- AR (Androgen receptor) regulates transcription of UBE2R2 [HTRIdb; PMID 20610535]
- FOXP3 (Forkhead box protein P3) regulates transcription of UBE2R2 [HTRIdb; PMID 20554955]
- Phosphorylation at Ser233 by CSNK2A1 [HPRD, KEA, PhosphoNetworks, PhosphoSite, SIGNOR, phosphoELM; PMID 12037680, 18669648]; CSNK2A2 [HPRD, KEA, PhosphoSite, SIGNOR, phosphoELM; PMID 12037680, 18669648]
- Binding partners, no direction known: BTRC [HINT, HPRD; PMID 12037680, 33961781, 35839629]; MEOX1 [HuRI, IntAct; PMID 25416956, 32296183]; UBC [HINT, Lit-BM-17; PMID 27044868, 34642328, 34942047, 38326650, 38382526, 21900206]

Intercellular roles and location: intracellular